Automatic matches of the figure's words to Homo sapiens gene names (unchecked): APOB, TG, RXRA

Caption: CFTR depletion led to an increase in FA uptake mostly by L-FABP (and to a lesser extent by CD36) and channeled to the lipoprotein assembly pathway, resulting in increased output of FFA-enriched lipoproteins. Furthermore, activation of the lipogenic pathway through stimulation of SREBP-1c expression and ACC (dephosphorylation and activation) caused cellular FA accretion, especially SFA which were converted to MUFA due to increased desaturase activity. These newly synthesized FA were incorporated into PL, TG and CE and efficiently secreted by the cell. ACC: acetyl-CoA carboxylase; Apo: apolipoprotein; CE: cholesteryl ester; CM: chylomicron; FFA: free fatty acid; HDL: high-density lipoprotein; L-FABP: liver fatty-acid binding protein; LDL: low-density lipoprotein; LXR: Liver X receptor; MTP: microsomal transfer protein; MUFA: monounsaturated fatty acid; PPAR: Peroxisome proliferators-activated receptor; PL: phospholipids; RXR: Retinoid X receptor; SFA: saturated fatty acid; SREBP-1c: Sterol regulatory element-binding protein-1c; TG: triglycerides; VLDL: very low-density lipoprotein.
Paper: CFTR Depletion Results in Changes in Fatty Acid Composition and Promotes Lipogenesis in Intestinal Caco 2/15 Cells. Geneviève Mailhot, et al. PLoS One. 2010;5(5):e10446. PMC2864762, F13
Pathway figure: CFTR Depletion Results in Changes in Fatty Acid Composition and Promotes Lipogenesis in Intestinal Caco 2/15 Cells
